A compound

## Properties
  Formula: C18H30O2
  Exact mass: 278.2246
  Mol weight: 278.43

Name of this compound: 5beta-Estrane-3alpha,17beta-diol
KEGG compound C15201
Also called: 19-Nor-5beta-androstane-3alpha,17beta-diol

## Cross-references
  PubChem: 17396198
  NIKKAJI: J2.606.281K
